Methyltransferase LaeA regulates ganoderic acid biosynthesis in Ganoderma lingzhi
A methyltransferase LaeA regulates ganoderic acid biosynthesis in Ganoderma lingzhi. Qin Luo, et al. Front Microbiol. 2022;13:1025983. PMC9614229, F1

The biosynthetic pathway of ganoderic acids.
